Biosynthetic pathway of UDP-2,3-diNAcManA, a lipopolysaccharide subunit in P
Chemoenzymatic Synthesis and Applications of Prokaryote-Specific UDP-Sugars. Cristina Y. Zamora, et al. Methods Enzymol. 2017;597:145-186. PMC6710627, F8

Biosynthetic pathway of UDP-2,3-diNAcManA, a lipopolysaccharide subunit in P. aeruginosa PAO1. UDP-2,3-diNAcGlcA is boxed.
